BioModels BIOMD0000000964: Mwalili2020 - SEIR model of COVID-19 transmission and environmental pathogen prevalence

Organism: Severe acute respiratory syndrome coronavirus 2; Homo sapiens
Publication: PMID 32703315
Annotated as: DOID:0080600

Objective: Coronavirus disease 2019 (COVID-19) is a pandemic respiratory illness spreading from person-to-person caused by a novel coronavirus and poses a serious public health risk. The goal of this study was to apply a modified susceptible-exposed-infectious-recovered (SEIR) compartmental mathematical model for prediction of COVID-19 epidemic dynamics incorporating pathogen in the environment and interventions. The next generation matrix approach was used to determine the basic reproduction number R0. The model equations are solved numerically using fourth and ffth order Runge–Kutta methods. Results: We found an R0 of 2.03, implying that the pandemic will persist in the human population in the absence of strong control measures. Results after simulating various scenarios indicate that disregarding social distancing and hygiene measures can have devastating effects on the human population. The model shows that quarantine of contacts and isolation of cases can help halt the spread on novel coronavirus.

Compartments: Human (size 1) NCIT:C14225; Pathogen (size 1) NCIT:C80324

Species
- Susceptible [Human]: initial 93000; NCIT:C171133
- Exposed [Human]: initial 1000; NCIT:C171133
- Infected_Symptomatic [Human]: initial 50; NCIT:C171133; NCIT:C25269
- Infected_Asymptomatic [Human]: initial 50; NCIT:C171133; NCIT:C3833
- Recovered [Human]: initial 0; NCIT:C171133
- Pathogen [Pathogen]: symbol Pathogen_0; initial 500; NCIT:C171133; NCIT:C80324

Reactions
1. Birth_Rate: (nothing) => Susceptible [Human]
   rate = Human * Constant_flux__irreversible(b)
   NCIT:C53345
2. Exposed_to_Susceptible: Exposed [Human] => Susceptible [Human]
   rate = Human * psi * Exposed
   NCIT:C171133, NCIT:C50406
3. Susceptible_to_Exposed: Susceptible [Human] => Exposed [Human]
   modifiers: Pathogen [Pathogen] (raises the rate), Infected_Asymptomatic [Human] (raises the rate), Infected_Symptomatic [Human] (raises the rate)
   rate = Rate_Law_for_reaction_2(beta_1, Susceptible, Pathogen_0, alpha_1, beta_2, Infected_Asymptomatic, Infected_Symptomatic, alpha_2)
   NCIT:C171133
4. Death_rate_Susceptible: Susceptible [Human] => (nothing)
   rate = Human * mu * Susceptible
   NCIT:C53346
5. Death_rate_Exposed: Exposed [Human] => (nothing)
   rate = Human * mu * Exposed
   NCIT:C53346
6. Symptomatic_infection_from_Exposed: Exposed [Human] => Infected_Symptomatic [Human]
   rate = Human * Rate_Law_for_reaction_5(delta, omega, Exposed)
   NCIT:C128320, NCIT:C171133, NCIT:C168447
7. Asymptomatic_infection_from_Exposed: Exposed [Human] => Infected_Asymptomatic [Human]
   rate = Human * Rate_Law_for_reaction_6(delta, omega, Exposed)
   NCIT:C128320, NCIT:C171133, NCIT:C168121
8. Death_rate_Symptomatic_infected: Infected_Symptomatic [Human] => (nothing)
   rate = Human * Rate_Law_for_reaction_7(mu, sigma, Infected_Symptomatic)
   NCIT:C53346
9. Death_rate_Asymptomatic_infected: Infected_Asymptomatic [Human] => (nothing)
   rate = Human * Rate_Law_for_reaction_7(mu, sigma, Infected_Asymptomatic)
   NCIT:C53346
10. Recovery_from_Symptomatic_infection: Infected_Symptomatic [Human] => Recovered [Human]
   rate = Human * gamma_S * Infected_Symptomatic
   NCIT:C25746, NCIT:C171133
11. Recovery_from_Asymptomatic_infection: Infected_Asymptomatic [Human] => Recovered [Human]
   rate = Human * gamma_A * Infected_Asymptomatic
   NCIT:C25746, NCIT:C171133
12. Death_rate_Recovered: Recovered [Human] => (nothing)
   rate = Human * mu * Recovered
   NCIT:C53346
13. Rate_of_pathogen_increase: (nothing) => Pathogen [Pathogen]
   modifiers: Infected_Asymptomatic [Human] (raises the rate), Infected_Symptomatic [Human] (raises the rate)
   rate = Rate_Law_for_reaction_12(eta_A, Infected_Asymptomatic, eta_S, Infected_Symptomatic)
   NCIT:C80324, NCIT:C64379, NCIT:C171133
14. Death_rate_of_Pathogen: Pathogen [Pathogen] => (nothing)
   rate = Pathogen * mu_p * Pathogen_0
   NCIT:C53346

Functions
- Constant_flux__irreversible(v) = v
- Rate_Law_for_reaction_2(beta_1, S, P, alpha_1, beta_2, I_A, I_S, alpha_2) = beta_1 * S * P / (1 + alpha_1 * P) + beta_2 * S * (I_A + I_S) / (1 + alpha_2 * (I_A + I_S))
- Rate_Law_for_reaction_7(mu, sigma, I_S) = (mu + sigma) * I_S
- Rate_Law_for_reaction_5(delta, omega, E) = delta * omega * E
- Rate_Law_for_reaction_12(eta_A, I_A, eta_S, I_S) = eta_A * I_A + eta_S * I_S
- Rate_Law_for_reaction_6(delta, omega, E) = (1 - delta) * omega * E

Parameters
alpha_1 = 0.1 1/#; alpha_2 = 0.1 1/#; b = 0.00018 #/d; mu = 4.563e-05 1/d; mu_p = 0.1724 1/d; beta_1 = 0.00414 1/(d*#); beta_2 = 0.0115 1/(d*#); delta = 0.7 1; psi = 0.005 1/d; omega = 0.09 1/d; sigma = 0.0018 1/d; gamma_S = 0.05 1/d
gamma_A = 0.0714 1/d; eta_S = 0.1 1/d; eta_A = 0.05 1/d